A human disease entry

Genes
* (FSHD1) FRG1 (FSHD region gene 1)
* (FSHD2) SMCHD1 (structural maintenance of chromosomes flexible hinge domain containing 1)
* (FSHD3) LRIF1 (ligand dependent nuclear receptor interacting factor 1)
* (FSHD4) DNMT3B (DNA methyltransferase 3 beta)

Networks
* Chromosome cohesion and segregation (nt06512)

Name of this disease: Facioscapulohumeral muscular dystrophy
KEGG disease H00591
Category: Nervous system disease; Musculoskeletal disease

Facioscapulohumeral muscular dystrophy (FSHD) is a usually autosomal dominant inherited form of muscular dystrophy. At disease onset, typically in the second decade of life, FSHD is characterized by initially restricted weakness of shoulder and facial muscles. With progression, the lower extremities, both distal and proximal, become involved. FSHD is caused by a reduction in the copy number of the D4Z4 macrosatellite repeat. However, the reduction of D4Z4 copy number is not sufficient by itself to cause FSHD. A number of epigenetic events appear to affect the severity of the disease, its rate of progression, and the distribution of muscle weakness.

Classification
* Human diseases in ICD-11 classification > 08 Diseases of the nervous system > Diseases of neuromuscular junction or muscle > Primary disorders of muscles > 8C70  Muscular dystrophy
* Pathway-based classification of diseases > Cellular process > nt06512  Chromosome cohesion and segregation

Cross-references
* ICD-11: 8C70.3
* MeSH: D020391
* OMIM: 158900 158901 619477 619478

References
* van der Maarel SM et al. Facioscapulohumeral muscular dystrophy and DUX4: breaking the silence. Trends Mol Med 17:252-8 (2011) doi:10.1016/j.molmed.2011.01.001
* Cabianca DS and Gabellini D. The cell biology of disease: FSHD: copy number variations on the theme of muscular dystrophy. J Cell Biol 191:1049-60 (2010) doi:10.1083/jcb.201007028
* Lemmers RJ et al. Digenic inheritance of an SMCHD1 mutation and an FSHD-permissive D4Z4 allele causes facioscapulohumeral muscular dystrophy type 2. Nat Genet 44:1370-4 (2012) doi:10.1038/ng.2454
* Hamanaka K et al. Homozygous nonsense variant in LRIF1 associated with facioscapulohumeral muscular dystrophy. Neurology 94:e2441-e2447 (2020) doi:10.1212/WNL.0000000000009617
* van den Boogaard ML et al. Mutations in DNMT3B Modify Epigenetic Repression of the D4Z4 Repeat and the Penetrance of Facioscapulohumeral Dystrophy. Am J Hum Genet 98:1020-1029 (2016) doi:10.1016/j.ajhg.2016.03.013
